A drug group

Class:
Neuropsychiatric agent
DG01914  Anxiolytics, benzodiazepine derivatives

This drug group is Adinazolam.
KEGG drug group DG00911

Members:
D02770  Adinazolam (USAN/INN)
D02771  Adinazolam mesylate (USAN)

Comment:
ATC code: N05BA07
